Zbp1: innate immunity interactions
Curated in InnateDB. Organism: Mus musculus.

- Complex of 45 interactors (physical association; Oasl1 dna, Irf7 dna, Fgl2 dna, Ccl5 dna, Edil3 dna, Hist1h2bb dna, Il10 dna, Rsad2 dna, Ccrn4l dna, Mx1 dna, Cd72 dna, Ifih1 dna, Cmpk2 dna, Zfp583 dna, Cbr2 dna, Oas3 dna, Mx2 dna, Gpr85 dna, Ifi27l2a dna, Bank1 dna, Olfr1230 dna, Oasl2 dna, Il27 dna, Stard6 dna, Ddx60 dna, Ddhd1 dna, Nusap1 dna, Nt5c3 dna, Rtp4 dna, Mrto4 dna, Cenpw dna, Htr2a dna, Siglec1 dna, Fbxo39 dna, Rad51 dna, Usp18 dna, Cdkn2c dna, Rdh14 dna, Plk1 dna, Ddx58 dna, Gm5129 dna, Dhx58 dna). chromatin immunoprecipitation assay, macrophage, bone marrow, PMID 22982991
- Irf3 interacts with Zbp1 (physical association). anti tag coimmunoprecipitation, PMID 18375758
- Irf3 physically interacts with Zbp1 (physical interaction). anti tag coimmunoprecipitation, kidney cell line, PMID 17618271
- RIPK3 interacts with Zbp1 (physical association). anti tag coimmunoprecipitation, kidney cell line, PMID 19590578
- Ripk1 interacts with Zbp1 (physical association). anti tag coimmunoprecipitation, kidney cell line, PMID 19590578
- Ripk3 interacts with Zbp1 (physical association). anti bait coimmunoprecipitation, fibroblast, embryonic fibroblast cell line, PMID 22423968
- Stat4 interacts with Zbp1 (transcriptional regulation; Zbp1 dna). chromatin immunoprecipitation array, CD4-positive helper T cell, PMID 19710469
- Tbk1 physically interacts with Zbp1 (physical interaction). anti tag coimmunoprecipitation, kidney cell line, PMID 17618271
- Zbp1 physically associates with Zbp1 (physical association; Zbp1 as self, Zbp1 as self). anti tag coimmunoprecipitation, fibroblast, connective tissue, PMID 18375758